MNXR97292: Digalactosyl-diacylglycerol galactohydrolase (18:3(9Z,12Z,15Z)/16:2(7Z,10))

Reaction: D-Galactose + Monogalactosyldiacylglycerol (1-(9Z,12Z,15Z)-octadecatrienoyl,2-(7Z,10Z)-hexadecadienoyl, 18:3(9Z,12Z,15Z)/16:2(7Z,10Z)) = Digalactosyldiacylglycerol (1-(9Z,12Z,15Z)-octadecatrienoyl,2-(7Z,10Z)-hexadecadienoyl, 18:3(9Z,12Z,15Z)/16:2(7Z,10Z)) + H2O
Not balanced or not checked.

The same reaction in each source database:
- BiGG DGDGGH1839Z12Z15Z1627Z10Z (Digalactosyl-diacylglycerol galactohydrolase (18:3(9Z,12Z,15Z)/16:2(7Z,10))): D-Galactose + Monogalactosyldiacylglycerol (1-(9Z,12Z,15Z)-octadecatrienoyl,2-(7Z,10Z)-hexadecadienoyl, 18:3(9Z,12Z,15Z)/16:2(7Z,10Z)) = Digalactosyldiacylglycerol (1-(9Z,12Z,15Z)-octadecatrienoyl,2-(7Z,10Z)-hexadecadienoyl, 18:3(9Z,12Z,15Z)/16:2(7Z,10Z)) + H2O H2O
